Organism: Homo sapiens
Category: Metabolite Pathway / Metabolic

Summary:
Phosphatidylethanolamines (PE) are a class of phospholipids that incorporate a phosphoric acid headgroup into a diacylglycerol backbone. They are the second most abundant phospholipid in eukaryotic cell membranes, and contrary to phosphatidylcholine, it is concentrated with phosphatidylserine in the cell membrane's inner leaflet. In Homo sapiens, there exist two phosphatidylethanolamine biosynthesis pathways. In the visualization, all enzymes that are dark green in colour are membrane-localized. The first pathway synthesizes phosphatidylethanolamine from ethanolamine via the Kennedy pathway. First, the cytosol-localized enzyme choline/ethanolamine kinase catalyzes the conversion of choline into phosphocholine. Second, choline-phosphate cytidylyltransferase, localized to the endoplasmic reticulum membrane, catalyzes the conversion of phosphocholine to CDP-choline. Last, choline/ethanolaminephosphotransferase catalyzes phosphatidylcholine biosynthesis from CDP-choline. It requires either magnesium or manganese ions as cofactors. Phosphatidylethanolamine is also synthesized from phosphatidylserine at the mitochondrial inner membrane by phosphatidylserine decarboxylase. Phosphatidylserine, itself, is synthesized using a base-exchange reaction with phosphatidylcholine. This reaction is catalyzed by phosphatidylserine synthase which is located in the endoplasmic reticulum membrane.

Reactions and transport:
1. L-Serine + PC(9M5/9M5) => PS(9M5/9M5) + Choline; catalyst: Phosphatidylserine synthase 1 (PTDSS1); EC 2.7.8.-
2. PS(9M5/9M5) => PE(9M5/9M5) + Carbon dioxide; catalyst: Phosphatidylserine decarboxylase proenzyme (PISD)
3. Ethanolamine + Adenosine triphosphate => Adenosine diphosphate + Hydrogen Ion + O-Phosphoethanolamine; catalyst: Choline kinase alpha (CHKA); EC 2.7.1.82
4. Cytidine triphosphate + O-Phosphoethanolamine => CDP-Ethanolamine + Pyrophosphate; catalyst: Ethanolamine-phosphate cytidylyltransferase (PCYT2); EC 2.7.7.14
5. CDP-Ethanolamine + DG(9M5/9M5/0:0) => Cytidine monophosphate + PE(9M5/9M5); catalyst: Choline/ethanolaminephosphotransferase 1 (CEPT1)

Linked pathways:
Phosphatidylcholine Biosynthesis via PC(9M5/9M5)

Proteins:
Phosphatidylserine synthase 1 (PTDSS1, P48651); Phosphatidylserine decarboxylase proenzyme (PISD, Q9UG56); Ethanolamine-phosphate cytidylyltransferase (PCYT2, Q99447); Choline/ethanolaminephosphotransferase 1 (CEPT1, Q9Y6K0); Choline kinase alpha (CHKA, P35790)

Metabolites:
Adenosine diphosphate; Adenosine triphosphate; CDP-Ethanolamine; Carbon dioxide; Choline; Cytidine monophosphate; Cytidine triphosphate; DG(9M5/9M5/0:0); Ethanolamine; Hydrogen Ion; L-Serine; O-Phosphoethanolamine; PC(9M5/9M5); PE(9M5/9M5); PS(9M5/9M5); Pyrophosphate

References:
PMID 22791820, PMID 10893425, PMID 19915674, PMID 1618328, PMID 16554811, PMID 15489334, PMID 9083101, PMID 14702039

Pathway: Phosphatidylethanolamine Biosynthesis PE(9M5/9M5) (SMP0030402, PW031284)